hsa-miR-526b-3p
Homo sapiens, DIANA-TarBase

Experimentally supported targets (62):
MAP2, ADAM9, SEMA6D, UBE3C, MAP3K2, CEP350, PLS1, RBP1, SFMBT1, BEND4, RUFY2, JOSD1, MRPL35, PKD1, CENPP, AKTIP, ZNF827, PTPN4, PTGFRN, ATP9A, ABCC1, CDK12, GALNT16, ENO2, KDM6B,
IRS1, ENPP5, RASD1, CXCL8, IPO7, EIF2S1, MAST4, TRIM8, PPP1R15B, FRMPD4, MPRIP, TTC14, CCND2, CCDC71L, ARL1, PCDHGC3, CRIM1, ZDHHC20, FLAD1, ZNFX1, EIF4G2, ARHGEF7, GIGYF1, VLDLR, MAGT1,
PVR, SERBP1, LRCH3, MKNK2, PRKAR1A, MIDN, ABAT, HSPA8, PAQR3, RHOC, PHF20, PKD2
